terbutylazine
Oncorhynchus mykiss, Comparative Toxicogenomics Database, MeSH C037565

Terbutylazine results in decreased activity of protein:
- CYP1A1 (PMID 12900940)
